Uridine 2'-phosphate
KEGG compound C03031

Properties
* Formula: C9H13N2O9P
* Exact mass: 324.0359
* Mol weight: 324.18

Cross-references
* PubChem: 5936
* ChEBI: 28070
* PDB-CCD: U2P[PDBj]
* J-GLOBAL: J39.034H
